Pspn (MGI:MGI:1201684)
GO-CAM causal activity model. Organism: Mus musculus.

Annotated activities:
- Pspn acts causally upstream of or within branching involved in ureteric bud morphogenesis [direct assay: PMID 9491986]
- Pspn has signaling receptor binding [author statement supported by traceable reference: PMID 11356147]
Other statements:
- Pspn (located in extracellular region) [direct assay: PMID 9491986]